Ro 31-6930
Canis lupus familiaris, Comparative Toxicogenomics Database, MeSH C062764

Effects on cell and tissue processes:
- Ro 31-6930 results in decreased regulation of blood pressure, in Blood Vessels (PMID 1689412)
